Organism: Homo sapiens
Source: CPAD, cancer

Members (98):
1. AIM2, APC, AXIN1, BCAT1, BCKDK, BRAF, BSG, C2orf68, CALB2, CCN2, CCR4, CD24, CENPH, CUL4B, CXCR4, DNAJB6, EBI3, EGFR, ENO1, FADD, FAM83D, FASN, FLT1, FZD10, GSK3B, HES1, HIF1A, HMGB1, HMGB3, IL13RA2, IL22, ITCH, ITGAV, KCTD12, KDM4B, KISS1, KITLG, KRAS, KRT8, LEPR, LGR5, LMO2, LZTS1, MACC1, MAP3K14, MCC, MCRS1, MET, MFHAS1, MT2A
2. MTA3, MUC13, NAA40, NAV2, NDN, NEBL, NFKB1, NHERF1, NNMT, NRIP2, ORAI1, PARD3B, PBX3, PDGFD, PIK3R3, PNN, PRNP, PTEN, RARG, RHBDD1, ROR1, RPS15A, RSPO2, RUNX3, S100A4, SAV1, SESN2, SET, SH3GL1, SIX4, SLC2A1, SLIT2, SMAD4, SPOCK1, SPOP, SPP1, STRAP, TLE4, TMEM8B, TNFRSF1B, TNFSF13, TP53BP1, TRIM59, TRPC5, TUG1, UCHL1, USP39, YBX1

Category: Colorectal cancer